5-Ureido-4-imidazole carboxylate (cpd03280) in ModelSEED biochemistry

formula C5H5N4O3, charge -1, mass 169.0; SMILES NC(=O)Nc1[nH]cnc1C(=O)[O-]; InChIKey PQSKWIHIUOGLHX-UHFFFAOYSA-M

Synonyms: 4-Ureido-5-imidazolecarboxylic acid; 4-ureido-5-imidazole carboxylate; 5-(carbamoylamino)-1H-imidazole-4-carboxylate; 5-ureidoimidazole-4-carboxylate

KEGG C05515; MetaCyc 5-UREIDO-4-IMIDAZOLE_CARBOXYLATE

Formed in:
- H2O + XAN => H+ + 5-Ureido-4-imidazole carboxylate (rxn01543, EC 3.5.2.-)
Consumed in:
- H2O + 2 H+ + 5-Ureido-4-imidazole carboxylate <=> CO2 + NH3 + 5-Amino-4-imidazole carboxylate (rxn03323, EC 3.5.3.-)